One subsystem of iSDY_1059, a genome-scale metabolic model of Shigella dysenteriae Sd197: 9 reactions and 8 genes.

- Aminoacetone + H2O + O2 -> Hydrogen peroxide + Methylglyoxal + Ammonium in the cytosol. Aminoacetone:oxygen oxidoreductase(deaminating)(flavin-containing) (EC 1.4.3.4, 1.4.3.21, 1.4.3.6), no gene assigned.
- H+ + Methylglyoxal + NADPH -> Acetol cytosol + NADP+ in the cytosol. Aldose reductase (methylglyoxal) (EC 1.1.1.-), encoded by yqhE [SDY_3061] or yafB [SDY_0226] or SDY_1486 or SDY_3073.
- H2O + Methylglyoxal -> H+ + D-Lactate in the cytosol. Glyoxalase III (EC 4.2.1.130), no gene assigned.
- H+ + Methylglyoxal + NADH -> D-Lactaldehyde + NAD+ in the cytosol. D-Lactaldehyde:NAD+ 1-oxidoreductase (EC 1.1.1.79, 1.1.1.78), encoded by gldA [SDY_3780].
- H+ + D-Lactaldehyde + NADH <-> (R)-Propane-1,2-diol + NAD+ in the cytosol. Lacaldehyde reductase (R-propane-1,2-diol forming) (EC 1.1.1.77), no gene assigned.
- H+ + Methylglyoxal + NADPH -> L-Lactaldehyde + NADP+ in the cytosol. L-Lactaldehyde:NADP+ 1-oxidoreductase (EC 1.1.1.283, 1.2.1.49), no gene assigned.
- Reduced glutathione + Methylglyoxal -> (R)-S-Lactoylglutathione in the cytosol. Lactoylglutathione lyase (EC 4.4.1.5), encoded by gloA [SDY_1877].
- H2O + (R)-S-Lactoylglutathione -> Reduced glutathione + H+ + D-Lactate in the cytosol. Hydroxyacylglutathione hydrolase (EC 3.1.2.6), encoded by gloB [SDY_0231].
- Dihydroxyacetone phosphate -> Methylglyoxal + Phosphate in the cytosol. Methylglyoxal synthase (EC 4.2.3.3), encoded by mgsA [SDY_0938].

Genes: yqhE, yafB, SDY_1486, SDY_3073, gloB, gldA, gloA, mgsA

Subsystem: Methylglyoxal Metabolism